# ZNF75A protein (gene ZNF75A, UniProt A8E4M3, BMDBP02304)

Organism: Bos taurus
Type: enzyme
General function: Involved in nucleic acid binding

## Associated metabolites
Zinc